Regulon: Fur regulon
Species: Gluconobacter oxydans 621H
Database: RegPrecise 3
Biological process: Iron homeostasis
Effector: Iron ion, (Fe2+)
Regulator family: FUR
Regulator locus tag: GOX0771
Regulog: Fur - Rhodospirillales
Regulator type: Transcription factor
Regulation mode: repressor (activator)
Size: 9 genes in 6 operons
Method: comparative genomics reconstruction; positions are relative to the first gene's start codon

Regulated operons:
Operon omp6
  Site: GTTGAGAATAATTATCATT at -59 (score 5.2)
  omp6 (GOX0641): TonB-dependent siderophore receptor
Operon fcuA
  Site: GTTGCGAATAACTCGCATT at -61 (score 5.5)
  fcuA (GOX1417): TonB-dependent siderophore receptor
Operon omp5
  Sites: ATTGCTAATGAGAATCATT at -152 (score 4.5); AATGAGAATCATTTGCATT at -146 (score 5.8)
  omp5 (GOX0536): TonB-dependent siderophore receptor
Operon omp2
  Sites: AATGAGAATCTTTCGCAAT at -99 (score 5.3); ATTGAGAATTAGTCGCATT at -66 (score 5.6)
  omp2 (GOX1246): TonB-dependent siderophore receptor
Operon feoA-feoB
  Site: GATGCAAATCATTCTCACT at -105 (score 5)
  feoA (GOX0673): Ferrous iron transport protein A
  feoB (GOX0674): Ferrous iron transport protein B
Operon exbB-exbD-tonB
  Site: AGTGAGAATGACTCTCATT at -60 (score 5.3)
  exbB (GOX0532): biopolymer transport ExbB protein
  exbD (GOX0531): biopolymer transport ExbD protein
  tonB (GOX0530): Ferric siderophore transport system, periplasmic binding protein TonB
